A compound

[Properties]
- Formula: CH4NO5P
- Exact mass: 140.9827
- Mol weight: 141.02

[Reactions]
- 2 ATP + Ammonia + CO2 + H2O <=> 2 ADP + Orthophosphate + this compound (R00149, EC 6.3.4.16)
- ATP + Ammonia + HCO3- <=> ADP + this compound + H2O (R00150, EC 2.7.2.2)
- 2 ATP + L-Glutamine + HCO3- + H2O <=> 2 ADP + Orthophosphate + L-Glutamate + this compound (R00575, EC 6.3.5.5)
- ATP + Carbamate <=> ADP + this compound (R01395, EC 2.7.2.2, 6.3.5.5)
- this compound + L-Lysine <=> Orthophosphate + L-Homocitrulline (R01396, EC 2.1.3.8)
- this compound + L-Aspartate <=> Orthophosphate + N-Carbamoyl-L-aspartate (R01397, EC 2.1.3.2)
- this compound + L-Ornithine <=> Orthophosphate + L-Citrulline (R01398, EC 2.1.3.3)
- this compound + Putrescine <=> Orthophosphate + N-Carbamoylputrescine (R01399, EC 2.1.3.6)
- this compound <=> Cyclic amidine (R01400)
- this compound + Oxamate <=> Orthophosphate + Oxalureate (R02937, EC 2.1.3.5)
- this compound + 3-Hydroxymethyl ceph-3-em-4-carboxylate <=> Orthophosphate + 3-Carbamoyloxymethylcephem (R04281, EC 2.1.3.7)
- Deacetylcephalosporin C + this compound <=> O-Carbamoyl-deacetylcephalosporin C + Orthophosphate (R05230, EC 2.1.3.7)
- Decarbamoylnovobiocin + this compound <=> Novobiocin + Orthophosphate (R06772, EC 2.1.3.12)
- this compound + N-Acetylornithine <=> Orthophosphate + N-Acetyl-L-citrulline (R07245, EC 2.1.3.9)
- 2 ATP + HCO3- + Ammonia <=> 2 ADP + Orthophosphate + this compound (R07641, EC 6.3.5.5)
- this compound + N2-Succinyl-L-ornithine <=> Orthophosphate + N-Succinyl-L-citrulline (R08937, EC 2.1.3.11)
- 20-O-Methyl-19-chloroproansamitocin + this compound <=> N-Demethyl-desepoxymaytansinol + Orthophosphate (R09853, EC 2.1.3.-)
- Ansamitocinoside P-3 + this compound <=> 4''-O-Carbamoyl ansamitocinoside P-3 + Orthophosphate (R09858, EC 2.1.3.-)
- this compound + ATP + H2O <=> Diphosphate + O-Carbamoyladenylate + Orthophosphate (R10541, EC 6.1.2.2)
- Tobramycin + this compound + ATP + H2O <=> Nebramycin 5' + AMP + Diphosphate + Orthophosphate (R10767, EC 6.1.2.2)
- Kanamycin A + this compound + ATP + H2O <=> 6''-O-Carbamoylkanamycin A + AMP + Diphosphate + Orthophosphate (R10768, EC 6.1.2.2)
- Kanamycin B + this compound + ATP + H2O <=> Nebramycin factor 4 + AMP + Diphosphate + Orthophosphate (R11279, EC 6.1.2.2)
- Allantoate + Orthophosphate <=> (S)-Ureidoglycine + this compound (R12703, EC 2.1.3.16)

[Pathways]
- Arginine biosynthesis (map00220)
- Purine metabolism (map00230)
- Pyrimidine metabolism (map00240)
- Alanine, aspartate and glutamate metabolism (map00250)
- Nitrogen metabolism (map00910)
- Metabolic pathways (map01100)
- Biosynthesis of secondary metabolites (map01110)
- Microbial metabolism in diverse environments (map01120)
- Carbon metabolism (map01200)
- Biosynthesis of amino acids (map01230)
- Biosynthesis of cofactors (map01240)

[Modules]
- Urea cycle (M00029)
- De novo pyrimidine biosynthesis, glutamine (+ PRPP) => UMP (M00051)
- Arginine biosynthesis, ornithine => arginine (M00844)
- Arginine biosynthesis, glutamate => acetylcitrulline => arginine (M00845)
- Ornithine-ammonia cycle (M00978)

This compound is Carbamoyl phosphate.
KEGG compound C00169

[Cross-references]
- CAS: 590-55-6
- PubChem: 3469
- KNApSAcK: C00007513
- PDB-CCD: CP[PDBj]
- NIKKAJI: J39.574I
